The Voltage-gated Proton Channel (VPC) Family (TC 1.A.51)

Transporter Classification Database family. Class 1: Channels/Pores; subclass 1.A: α-Type Channels. Superfamily: VIC Superfamily. 11 transport systems.

1.A.51.1.1  The voltage-gated proton channel, mVSOP (269 aas and 2 TMSs) (Sasaki et al., 2006). A hydrophobic plug functions as the gate (Chamberlin et al. 2013). Gating current measurements revealed that voltage-sensor (VS) activation and proton-selective aqueous conductance opening are thermodynamically distinct steps in the Hv1 activation pathway and showed that pH changes directly alter VS activation. Gating cooperativity, pH-dependent modulation, and a high degree of H+ selectivity have been demonstrated (De La Rosa and Ramsey 2018).
Example: mVSOP of Mus musculus (Q9DCE4) [Animals]
Substrates: hydron
Protein: Hvcn1 (Q3U2S8) - Voltage-gated hydrogen channel 1 - Mus musculus (Mouse) - 4 TMS - Membrane / Multi-pass membrane protein
Structures: 3VMX, 3VMY, 3VMZ, 3VN0, 3VYI, 3WKV
PMIDs: 16141072, 15489334, 16556803
Pfam: PF00520

1.A.51.1.2  The voltage-gated proton channel, Hv1, Hv1, HV1 or HVCN1 (273 aas) (Ramsey et al., 2006). Thr29 is a phosphorylation site that activates the HVCN1 channel in leukocytes (Musset et al., 2010). The condctivity pore has been delineated and depends of a carboxyl group (Asp or Glu) in the channel (Morgan et al. 2013). The four transmembrane helices sense voltage and the pH gradient, and conduct protons exclusively. Selectivity is achieved by the unique ability of H3O+ to protonate an Asp-Arg salt bridge. Pathognomonic sensitivity of gating to the pH gradient ensures HV1 channel opening only when acid extrusion will result, which is crucial to its biological functions (DeCoursey 2015). An exception occurs in dinoflagellates (see 1.A.51.1.4) in which H+ influx through HV1 triggers a bioluminescent flash. The gating mechanism of Hv1, cooperativity within dimers and the sensitivity to metal ions have been reviewed (Okamura et al. 2015). How this channel is activated by cytoplasmic [H+] and depolarization of the membrane potential has been proposed by Castillo et al. 2015. The extracellular ends of the first transmembrane segments form the intersubunit interface that mediates coupling between binding sites, while the coiled-coil domain does not directly participate in the process (Hong et al. 2015). Deep water penetration through hHv1 has been observed, suggesting a highly focused electric field, comprising two helical turns along the fourth TMS. This region likely contains the H+ selectivity filter and the conduction pore. A 3D model offers an explicit mechanism for voltage activation based on a one-click sliding helix conformational rearrangement (Li et al. 2015). Trp-207 enables four characteristic properties: slow channel opening, highly temperature-dependent gating kinetics, proton selectivity, and ΔpH-dependent gating (Cherny et al. 2015). The native Hv structure is a homodimer, with the two channel subunits functioning cooperatively (Okuda et al. 2016). Segment S3 plays a role in activating gating (Sakata et al. 2016). Two sites have been identified: one is the binding pocket of 2GBI (accessible to ligands from the intracellular side); the other is located at the exit site of the proton permeation pathway (Gianti et al. 2016). Crystal structures of Hv1 dimeric channels revealed that the primary contacts between the two monomers are in the C-terminal domain (CTD), which forms a coiled-coil structure. Molecular dynamics (MD) simulations of full-length and truncated CTD models revealed a strong contribution of the CTD to the packing of the TMSs (Boonamnaj and Sompornpisut 2018). Histidine-168 is essential for the ΔpH-dependent gating (Cherny et al. 2018). Proton transfer in Hv1 utilizes a water wire, and does not require transient protonation of a conserved aspartate in the S1 transmembrane helix (Bennett and Ramsey 2017). Hv1 channels are present in bull spermatozoa, and these regulate sperm functions like hypermotility, capacitation and acrosome reaction through a complex interplay between different pathways involving cAMP, PKC, and Catsper (Mishra et al. 2019). A zinc binding site influences gating configurations of HV1 (Cherny et al. 2020). The discovery and validation of Hv1 proton channel inhibitors with onco-therapeutic potential have been described (El Chemaly et al. 2023). Nitrates can stimulate the biosynthesis of hydrophilic yellow pigments (HYPs) in Monascus ruber (Huang et al. 2023). ATP influences Hv1 activity via direct molecular interactions, and its functional characteristics are required for the physiological activity of Hv1 (Kawanabe et al. 2023). Trp207 regulates voltage-dependent activation of the human Hv1 proton channel. (Zhang et al. 2024).
Example: Hv1 of Homo sapiens (Q96D96) [Animals]
Substrates: hydron
Protein: HVCN1 (Q96D96) - Voltage-gated hydrogen channel 1 - Homo sapiens (Human) - 4 TMS - Membrane / Multi-pass membrane protein
Structures: 3A2A, 5OQK
OMIM: 611227
PMIDs: 12975309, 16541075, 15489334, 16554753
Pfam: PF00520

1.A.51.1.3  Voltage-gated proton channel, HvCN1; VSOP; VSX1 (Sasaki et al., 2006). Exhibits voltage and pH-dependent gating as well as Zn2+-reactivity. In the dimeric strcuture, each subumit has a proton channel. TMS4 appears to be the voltage sensor. Subunit cooperativity has been demonstrated (Gonzalez et al. 2010). The activation of the Hv1 voltage sensor is governed by electrostatic-hydrophobic interactions, and S4 arginines, N264 and the selectivity filter (D160) are essential in the Ciona-Hv1 to understand the trapping of the voltage sensor (Fernández et al. 2023).
Example: HvCN1 of Ciona intestinalis (Q1JV40) [Animals]
Substrates: hydron
Protein: HVCN1 (Q1JV40) - Voltage-gated hydrogen channel 1 - Ciona intestinalis (Transparent sea squirt) (Ascidia intestinalis) - 4 TMS - Membrane / Multi-pass membrane protein
PMIDs: 16556803
Pfam: PF00520

1.A.51.1.4  Voltage-gated proton-specific monomeric channel, kHv1. Activated by depolarization; functions in signaling and excitability to trigger bioluminescence (Smith et al., 2011). Hv1 most likely forms an internal water wire for selective proton transfer, and interactions between water molecules and S4 arginines may underlie coupling between voltage- and pH-gradient sensing (Ramsey et al. 2010).
Example: kHv1 of Karlodinium veneficum (G5CPN9) [Dinoflagellates]
Substrates: hydron
Protein: G5CPN9 - Voltage-gated proton channel kHv1 - Karlodinium veneficum - 2 TMS

1.A.51.1.5  Proton channel protein, NpHv1 of 239 aas and 4 TMSs. Proton selectivity, and pH- and voltage-dependent gating have been demoonstrated. Mutations in the first transmembrane segment at position 66 (Asp66), the presumed selectivity filter, led to a loss of proton-selective conduction (Chaves et al. 2016).
Example: NpHv1 of Nicoletia phytophila
Substrates: hydron
Protein: AMK01488 - AMK01488.1 proton channel - Nicoletia phytophila - 4 TMS

1.A.51.1.6  Hv1 proton channel of 223 aas and 4 TMSs. It's proton transport activity has been demonstrated (Zhao and Tombola 2021).
Example: Hv1 of Suillus luteus
Substrates: hydron
Protein: KIK49332 - KIK49332.1 hypothetical protein CY34DRAFT_7627 - Suillus luteus UH-Slu-Lm8-n1 - 4 TMS

1.A.51.1.7  Proton channel protein of 211 aas and 4 TMSs. It's proton channel activity has been demonstrated and shown to differ in its regulation from the fungal channel with TC# 1.A..51.1.6 (Zhao and Tombola 2021). The presence of protein sequences corresponding to such channels were demonstrated in all four types of fungi (Zhao and Tombola 2021).
Example: Hv1 of Aspergillus oryzae
Substrates: hydron
Protein: XP_001825565 - XP_001825565.1 unnamed protein product - Aspergillus oryzae RIB40 - 3 TMS

1.A.51.2.1  The voltage-sensor containing phosphatase, VSP, of 576 aas and 4 TMSs N-terminal to the phosphatase domain. The enzyme region of VSP contains the phosphatase and C2 domains, is structurally similar to the tumor suppressor phosphatase PTEN, and catalyzes the dephosphorylation of phosphoinositides. The transmembrane voltage sensor is connected to the phosphatase through a short linker region, and phosphatase activity is induced upon membrane depolarization (Zhang et al. 2018). The coupling between the two domains has been studied (Sakata et al. 2017). Membrane depolarization activates the phosphatase activity of the enzyme, presumably via electroconformational coupling between the sensor domain and the enzyme (Sanders and Hutchison 2018). Both the phosphatase domain and the C2 domain move with similar timing upon membrane depolarization (Sakata and Okamura 2018). Four states are visited sequentially in a stepwise manner during voltage activation, each step translocating one arginine or the equivalent of approximately 1 e0 across the membrane electric field, yielding a transfer of approximately 3 e0 charges in total for the complete process (Shen et al. 2022).
Example: VSP of Ciona intestinalis (Transparent sea squirt) (Ascidia intestinalis)
Protein: Q4W8A1 - Voltage-sensor containing phosphatase - Ciona intestinalis (Transparent sea squirt) - 3 TMS
Structures: 3AWE, 3AWF, 3AWG, 3V0D, 3V0E, 3V0F, 3V0G, 3V0H, 3V0I, 3V0J, 4G7Y

1.A.51.2.2  Voltage-sensing phosphatase-2, VSP2, isoform X1, of 509 aas with 4 N-terminal TMSs that comprise the voltage sensor.
Example: VSP2 of Xenopus laevis (African clawed frog)
Protein: XP_018103475.1 - PREDICTED: voltage-sensitive phosphatase 2 isoform X1 - Xenopus laevis - 3 TMS

1.A.51.2.3  Phosphatidylinositol 3,4,5-trisphosphate 3-phosphatase, TPTE2, isoform gamma of522 aas and 4 TMSs.
Example: TPTE2 of Homo sapiens
Protein: NP_954863.2 - phosphatidylinositol 3,4,5-trisphosphate 3-phosphatase TPTE2 isoform gamma - Homo sapiens - 3 TMS

1.A.51.2.4  Phosphatidylinositol 3,4,5-trisphosphate 3-phosphatase and dual-specificity protein phosphatase, PTEN of 403 aas and 1 N-terminal TMS. It acts as a dual-specificity lipid phosphatase and a protein phosphatase, dephosphorylating tyrosine-, serine- and threonine-phosphorylated proteins (Li and Sun 1997). It is involved in the regulation of synaptic function in excitatory hippocampal synapses, and is recruited to the postsynaptic membrane upon NMDA receptor activation. It is also required for the modulation of synaptic activity during plasticity. Enhancement of lipid phosphatase activity is able to drive depression of AMPA receptor-mediated synaptic responses, activity required for NMDA receptor-dependent long-term depression. Its expression is not affected by smoking of cigarettes or e-cigarettes (Shabestari et al. 2023).
Example: PTEN of Homo sapiens
Protein: PTEN (P60484) - Phosphatidylinositol 3,4,5-trisphosphate 3-phosphatase and dual-specificity protein phosphatase PTEN - Homo sapiens (Human) - 1 TMS - Secreted